Daidzein
KEGG compound C10208

Properties
  Formula: C15H10O4
  Exact mass: 254.0579
  Mol weight: 254.24

Reactions
  Liquiritigenin <=> Daidzein (R06554)
  Daidzein + S-Adenosyl-L-methionine <=> Formononetin + S-Adenosyl-L-homocysteine (R06564, EC 2.1.1.46, 2.1.1.212)
  Daidzein + [Reduced NADPH---hemoprotein reductase] + Oxygen <=> 2'-Hydroxydaidzein + [Oxidized NADPH---hemoprotein reductase] + H2O (R06606, EC 1.14.14.90)
  2,7,4'-Trihydroxyisoflavanone <=> Daidzein + H2O (R07317, EC 4.2.1.105)
  Daidzein + UDP-glucose <=> Daidzin + UDP (R07720, EC 2.4.1.170)
  Daidzein + S-Adenosyl-L-methionine <=> Isoformononetin + S-Adenosyl-L-homocysteine (R07724, EC 2.1.1.150)
  Daidzein <=> Anhydroglycinol (R07725)
  Daidzin + H2O <=> Daidzein + beta-D-Glucose (R13051, EC 3.2.1.21)
  Puerarin <=> Daidzein + 1,5-Anhydro-D-erythro-hex-1-en-3-ulose (R13053)
  Daidzein + NADPH + H+ <=> (R)-Dihydrodaidzein + NADP+ (R13054, EC 1.3.1.-)

Pathways
  Isoflavonoid biosynthesis (map00943)
  Degradation of flavonoids (map00946)
  Biosynthesis of phenylpropanoids (map01061)
  Metabolic pathways (map01100)
  Biosynthesis of secondary metabolites (map01110)

Modules
  Isoflavone biosynthesis, liquiritigenin/naringenin => daidzein/genistein (M00941)
  Pterocarpan biosynthesis, daidzein => medicarpin (M00942)
  Equol biosynthesis, daidzein => equol (M00966)

Classification
  Lipids > PK  Polyketides > PK12 Flavonoids > PK1205 Isoflavonoids
  Phytochemical compounds > Flavonoids > Isoflavonoids > Isoflavones
  Secondary metabolites in pathway maps [br08011.html] > Biosynthetic pathways and modules of secondary metabolites
  Dietary phytochemicals [br08012.html] > Flavonoids

Cross-references
  CAS: 486-66-8
  PubChem: 12394
  LIPIDMAPS: LMPK12050038
  KNApSAcK: C00009380
  PDB-CCD: ZF1[PDBj]
  NIKKAJI: J6.014C
